Pathway figure: MEK inhibition increases lapatinib sensitivity via modulation of FOXM1
Paper: MEK inhibition increases lapatinib sensitivity via modulation of FOXM1. Sylvia S. Gayle, et al. Curr Med Chem. ;20(19):2486-2499. PMC3650616, F9
Text mining of the figure suggests these Homo sapiens genes: EGFR, FOXM1, MTOR

Caption: Lapatinib, a dual EGFR/HER2 kinase inhibitor, inhibits cell proliferation and survival by blocking the PI3K/Akt/mTOR (previously demonstrated by Gayle et al []) and MEK/ERK pathways. Based on our data, sustained activation of the MEK/ERK pathway in the presence of lapatinib is associated with reduced response to lapatinib. In this study, we inhibit MEK1/2 genetically using siRNA and pharmacologically using PD0325901 and selumetinib. FOXM1 was inhibited genetically using siRNA, pharmacologically using thiostrepton, and overexpressed using a FOXM1-CMV plasmid.
